MNXR199355: NDP-glycosyltransferase

Reaction: a glycosylated sugar acceptor (MNXM1136276) + a nucleoside diphosphate (MNXM735701) = an NDP-sugar (MNXM1136488) + a sugar acceptor (MNXM1136802)
Not balanced or not checked.
Compounds:
- a glycosylated sugar acceptor (MNXM1136276; metacycM:Glycosylated-Sugar-Acceptors)
- a nucleoside diphosphate (MNXM735701; metacycM:Nucleoside-Diphosphates), C5H7O9P2*2, charge -3, SMILES [*][C@@H]1[C@H](O)[C@@H](COP(=O)([O-])OP(=O)([O-])[O-])O[C@H]1[*]
- an NDP-sugar (MNXM1136488; metacycM:NDP-sugars)
- a sugar acceptor (MNXM1136802; metacycM:Sugar-Acceptors)
EC numbers: 2.4.1.384 (NDP-glycosyltransferase)

The same reaction in each source database:
- MetaCyc RXN-22508: an NDP-sugar + a sugar acceptor => a nucleoside diphosphate + a glycosylated sugar acceptor + H+
